MNXR204397: reaction in the MetaNetX namespace

Reaction: CMP + 1,2-di-(7Z-tetradecenoyl)-sn-glycero-3-phosphate(2-) + 2 H(+) = CDP-1,2-di-(7Z-tetradecenoyl)-sn-glycerol(2-) + H2O
Mass and charge balanced.
Compounds:
- CMP (MNXM1103302; chebi:60377), C9H12N3O8P, charge -2, SMILES NC1=NC(=O)N([C@@H]2O[C@H](COP(=O)([O-])[O-])[C@@H](O)[C@H]2O)C=C1
- 1,2-di-(7Z-tetradecenoyl)-sn-glycero-3-phosphate(2-) (MNXM1413264; chebi:234292), C31H55O8P, charge -2, SMILES CCCCCC/C=C\CCCCCC(=O)OC[C@H](COP(=O)([O-])[O-])OC(=O)CCCCC/C=C\CCCCCC
- H(+) (MNXM1; mnx:PROTON), H, charge 1, SMILES [H+]
- CDP-1,2-di-(7Z-tetradecenoyl)-sn-glycerol(2-) (MNXM1413271; chebi:234303), C40H67N3O15P2, charge -2, SMILES CCCCCC/C=C\CCCCCC(=O)OC[C@H](COP(=O)([O-])OP(=O)([O-])OC[C@H]1O[C@@H](N2C=CC(N)=NC2=O)[C@H](O)[C@@H]1O)OC(=O)CCCCC/C=C\CCCCCC
- H2O (WATER; mnx:WATER), H2O, charge 0, SMILES [H]O[H]

The same reaction in each source database:
- VMH CDAPPA141: Water + CDP-1,2-ditetradec-7-enoylglycerol => 2 h + CMP + 1,2-ditetradec-7-enoyl-sn-glycerol 3-phosphate
